Organism: Akkermansia muciniphila (strain ATCC BAA-835 / DSM 22959 / JCM 33894 / BCRC 81048 / CCUG 64013 / CIP 107961 / Muc)

Sub-pathway: carbamoyl phosphate from L-arginine
Step 2 of 2: Ornithine carbamoyltransferase, gene arcB (Amuc_1754), UniProt B2UML6, EC 2.1.3.3
  carbamoyl phosphate + L-ornithine = L-citrulline + phosphate + H(+) [RHEA:19513]
  Location: Cytoplasm
  Function: Reversibly catalyzes the transfer of the carbamoyl group from carbamoyl phosphate (CP) to the N(epsilon) atom of ornithine (ORN) to produce L-citrulline.
  Evidence for the pathway: by sequence model

Pathway: L-arginine degradation via ADI pathway (amino-acid degradation) in Akkermansia muciniphila (strain ATCC BAA-835 / DSM 22959 / JCM 33894 / BCRC 81048 / CCUG 64013 / CIP 107961 / Muc).
